MNXR167544: 23S rRNA pseudouridine(2457) synthase

Reaction: uridine(2457) in 23S rRNA (MNXM1089895) = pseudouridine(2457) in 23S rRNA (MNXM1089896)
Not balanced or not checked.
Compounds:
- uridine(2457) in 23S rRNA (MNXM1089895; rheaG:10091)
- pseudouridine(2457) in 23S rRNA (MNXM1089896; rheaG:10092)
EC numbers: 5.4.99.20 (23S rRNA pseudouridine(2457) synthase)

The same reaction in each source database:
- Rhea 38871: uridine(2457) in 23S rRNA = pseudouridine(2457) in 23S rRNA
